AMP biosynthesis via salvage pathway in Syntrophomonas wolfei subsp. wolfei (strain DSM 2245B / Goettingen)

Class: Purine metabolism

Sub-pathway: AMP from ADP
Step 1 of 1: Adenylate kinase, gene adk (Swol_2312), UniProt Q0AUK1, EC 2.7.4.3
  AMP + ATP = 2 ADP [RHEA:12973]
  Location: Cytoplasm
  Evidence for the pathway: by sequence model
